MNXR154171: Acyl-ACP: diacylglycerol acyltransferase (18:1(9Z)/16:0/16:0)

Reaction: Triacylglycerol (18:1(9Z)/16:0/16:0) + acyl carrier protein = 1,2-Diacyl-sn-glycerol (1-(9Z)-octadecenoyl,2-hexadecanoyl, 18:1(9Z)/16:0) + palmitoyl-[acyl-carrier protein]
Not balanced or not checked.
Compounds:
- Triacylglycerol (18:1(9Z)/16:0/16:0) (MNXM1094214; biggM:tag1819Z160160)
- acyl carrier protein (named as in the source reaction)
- 1,2-Diacyl-sn-glycerol (1-(9Z)-octadecenoyl,2-hexadecanoyl, 18:1(9Z)/16:0) (MNXM146745; biggM:12dgr1819Z160)
- palmitoyl-[acyl-carrier protein] (MNXM728536; chebi:5697), C16H31OS*, charge 0, SMILES [*]SC(=O)CCCCCCCCCCCCCCC

The same reaction in each source database:
- BiGG AACPDAGAT_OLE_PALM_PALM_h (Acyl-ACP: diacylglycerol acyltransferase (18:1(9Z)/16:0/16:0)): Acyl carrier protein + Triacylglycerol (18:1(9Z)/16:0/16:0) = 1,2-Diacyl-sn-glycerol (1-(9Z)-octadecenoyl,2-hexadecanoyl, 18:1(9Z)/16:0) + Palmitoyl-ACP (n-C16:0ACP)
